# waaB, lipopolysaccharide 1,6-galactosyltransferase; UDP-D-galactose:(glucosyl)lipopolysaccharide-1,6-D-galactosyltransferase (Escherichia coli K-12)

Lipid-related gene in the LIPID MAPS Proteome Database (LMP007747). Gene ID 948144. UniProt P27127.

Synonyms: ECK3618; JW3603; lps; phx*; rfaB; syn*
Summary: The lipopolysaccharide of Escherichia coli K-12 consists of two major components: the hydrophobic lipid A moiety inserted into the outer membrane and the phosphorylated core oligosaccharide . [More information is available at EcoCyc: EG11351].
KEGG pathways: Lipopolysaccharide biosynthesis; Metabolic pathways
BioCyc pathways: Lipid A-core biosynthesis; superpathway of lipopolysaccharide biosynthesis
GO function: lipopolysaccharide-1,6-galactosyltransferase activity (IDA)
GO process: lipopolysaccharide core region biosynthetic process (IMP)
Domains: Glyco_trans_4_N; Glycosyl transferase, family 1